Automatic matches of the figure's words to Homo sapiens gene names (unchecked): TLR4, TOLLIP, CD14, MAL, IRAK4, MYD88, IRAK2, SIGIRR, TRAF6, TAB3, JUN, TAB2, FOS

Caption: Toll-like receptor 4 (TLR4) signaling pathway in porcine intestinal epithelial (PIE) cells. Upon recognition of its cognate ligand, TLR4 dimerizes and initiates a signaling cascade that leads to the activation of a pro-inflammatory response. Ligand binding can induce two signaling pathways, the myeloid differentiation primary response gene 88 (MyD88)-dependent and MyD88-independent pathways, which induce the production of pro-inflammatory cytokines and type I IFNs. In MyD88-dependent signaling, upon ligand recognition, MyD88 is recruited to, and associates, with the cytoplasmic domain of the TLRs. Then IL-1R-associated kinase 4 (IRAK-4) and IRAK-1 are recruited and activated by phosphorylation. Activated IRAK-4 phosphorylates IRAK-1, which subsequently associates with tumor necrosis factor receptor (TNFR)-associated factor 6 (TRAF6). TRAF6 activates transforming growth factor (TGF)-activating kinase 1 (TAK1). TAK1 phosphorylates IKK-b and mitogen-activated protein kinase (MAPK) kinase 6 (MKK6), leading to degradation of I-κB and thereby leading to the nuclear translocation of NF-κB, which results in the induction of genes involved in inflammatory responses. Activation of the MyD88-dependent pathway also results in the activation of MAPKs such as p38 and JNK, which leads to the activation of AP-1 (Jun/Fos). Various negative regulatory mechanisms have evolved to attenuate TLR signaling and maintain the immune balance, including the activity of the TLR-negative regulators TOLLIP, IRAK-M, SIGIRR, MKP-1, A20, and Bcl3.
Paper: Immunoregulatory Effects Triggered by Lactic Acid Bacteria Exopolysaccharides: New Insights into Molecular Interactions with Host Cells. Jonathan Laiño, et al. Microorganisms. 2016 Sep;4(3):27. PMC5039587, F1
Pathway figure: Toll-like receptor 4 (TLR4) signaling pathway in porcine intestinal epithelial (PIE) cells
